Cyb5d2 (MGI:MGI:2684848)
Organism: Mus musculus
Type: Gene Ontology causal activity model

Annotated activities:
- Cyb5d2 has heme binding [direct assay: PMID 19968755]
- Cyb5d2 acts causally upstream of or within positive regulation of neuron differentiation [mutant phenotype: PMID 19968755]
Other statements:
- Cyb5d2 (located in extracellular region (part of brain)) [direct assay: PMID 19968755]